# solute carrier family 35 (adenosine 3'-phospho 5'-phosphosulfate transporter), member B3
KEGG ortholog K15277
Symbol: SLC35B3, PAPST2

Functional classification
KEGG Orthology (KO) > Brite Hierarchies > Protein families: signaling and cellular processes > Transporters
Transporters > Solute carrier family (SLC) > SLC35: Nucleoside-sugar transporter

Genes in model organisms
Homo sapiens (human): SLC35B3
Mus musculus (house mouse): Slc35b3
Drosophila melanogaster (fruit fly): Papst2
Caenorhabditis elegans (nematode): pst-2
Arabidopsis thaliana (thale cress): AT1G12600, UTR2
Rattus norvegicus (rat): Slc35b3
Danio rerio (zebrafish): slc35b3
Oryza sativa japonica (Japanese rice): 4331414

Cross-references
GO: 0046964
TC: 2.A.7.11.5

References
Ishida N and Kawakita M. Molecular physiology and pathology of the nucleotide sugar transporter family (SLC35). Pflugers Arch 447:768-75 (2004) doi:10.1007/s00424-003-1093-0
